S100A4 (S100 calcium binding protein A4)
Signalling relations curated in SPIKE. Organism: Homo sapiens.

- Interacts with: H2AX (IP) [PMID 20000738]; BTC [PMID 19740107]; UNC119 (IP) [PMID 16169070]; S100A1 (IP) [PMID 16189514]; HBEGF [PMID 19740107]; BAG6 (IP) [PMID 16169070, 16713569]; EGF [PMID 19740107]; AREG [PMID 19740107]; TP53 [PMID 19740107]